Caption: Glutamate and DA in basal ganglia function in intact brain and during HD. Left is a simplified schematic showing normal basal ganglia circuitry. Glutamate inputs are represented in red, GABA in blue and DA in green. Under normal conditions (left), the thalamus is inhibited by GPi and SNr GABA projections. In early HD (middle), cortical dysfunction induces excessive glutamate release in the striatum. Abnormally elevated striatal glutamate and DA levels trigger selective dysfunction of enkephalin‐containing MSNs. Imbalance between the direct and indirect pathways induces hyperkinesia via two pathways: (1) Selective dysfunction/degeneration (dashed lines) of enkephalin‐containing MSNs leads to decreased release of GABA in the GPe and to its disinhibition. In turn, overactivation of GABA neurons of the GPe leads to increased release of GABA and to inhibition of STN which decreases glutamate release and decreases activity of the GPi and SNr. (2) Overactivation of the direct pathway MSNs (by abnormal DA modulation and/or excessive glutamate) leads to increased release of GABA and to inhibition of GPi and SNr. Together, alterations in direct and indirect pathways in early HD induce inhibition of GPi and SNr GABA neurons and to a decreased release of GABA in their output structure, the thalamus. Disinhibition of the thalamus is responsible for abnormal movements. In late HD (right), corticostriatal and nigrostriatal inputs progressively degenerate, leading to decreased striatal glutamate and DA release. Low striatal glutamate and DA levels trigger dysfunction of both direct and indirect pathway MSNs. Imbalance between the direct and indirect pathways induces hyperkinesia and hypokinesia via two pathways: (1) Alterations in the indirect pathway are similar to early HD and lead to hyperkinetic movements. (3) Dysfunction/degeneration of direct pathway MSNs induces decreased release of GABA and disinhibition of GPi and SNr. Increased activity in GPi and SNr leads to inhibition of the thalamus and hypokinesia. Depending on the stage of dysfunction of direct and indirect pathway MSNs, activity in the basal ganglia could result in hypokinesia or hyperkinesia and would explain why some symptomatic patients display both chorea and akinesia. Enk = enkephalin; GLUT = glutamate; GPe = external segment of the globus pallidus; GPi = internal segment of the globus pallidus; SNc = substantia nigra pars compacta; SNr = substantia nigra pars reticulata; STN = subthalamic nucleus.
Paper: Dopamine and Glutamate in Huntington's Disease: A Balancing Act. Véronique M. André, et al. CNS Neurosci Ther. 2010 Jun;16(3):163-178. PMC3118459, F1
Pathway figure: Glutamate and DA in basal ganglia function in intact brain and during HD
